Hg2+ (cpd00531) in ModelSEED biochemistry

formula Hg, charge 2, mass 201.0; SMILES [Hg+2]; InChIKey BQPIGGFYSBELGY-UHFFFAOYSA-N

Synonyms: Hg(2+); Hg(II); Hg++; HgII; MERCURY (II) ION; Mercuric ion; Mercury (charged +2); Mercury(2+)

KEGG C00703; MetaCyc HG+2; ChEBI 16793; BiGG hg2

Formed in:
- Hg2+ [outside] <=> Hg2+ [inside] (rxn05586)
- RHg+ <=> Hg2+ + RH (rxn06405, EC 4.99.1.2)
- H2O [inside] + ATP [inside] + Hg2+ [inside] => ADP [inside] + Phosphate [inside] + H+ [inside] + Hg2+ [outside] (rxn08715)
- H+ [outside] + Hg2+ [inside] <=> H+ [inside] + Hg2+ [outside] (rxn08716)
- H+ + RHg <=> Hg2+ + Alkanes (rxn19139, EC 4.99.1.2)
Consumed in:
- NADPH + Hg2+ => NADP + H+ + Hg (rxn02021, EC 1.16.1.1)
- Hg2+ + Methane => H+ + Methylmercury (rxn16180, EC 4.99.1.2)
- Acetate + Hg2+ + Benzene => H+ + Phenylmercury acetate (rxn20744, EC 4.99.1.2)